protocatechuate degradation II (ortho-cleavage pathway) (PROTOCATECHUATE-ORTHO-CLEAVAGE-PWY)

Organism: Pseudomonas aeruginosa PAO1
Source: PAMDB

Proteins:
beta-ketoadipate enol-lactone hydrolase (pcaD, PA0231); 3-carboxy-cis,cis-muconate cycloisomerase (pcaB, PA0230); protocatechuate 3,4-dioxygenase, alpha subunit (pcaG, PA0154); gamma-carboxymuconolactone decarboxylase (pcaC, PA0232); protocatechuate 3,4-dioxygenase, beta subunit (pcaH, PA0153)

Metabolites:
Hydrogen ion; Water; Oxygen; Carbon dioxide; 3-oxoadipate enol lactone; protocatechuate; 3-oxoadipate; 3-carboxy-cis,cis-muconate; 2-carboxy-5-oxo-2,5-dihydrofuran-2-acetate